GnmP, Persulfide methyltransferase (MITE MITE0000105; uniprot UPI000938C7BA, genpept ATY69565.1)

Organism: Streptomyces sp. CB01883
Cluster: guangnanmycin (MIBiG BGC0001611)

Reaction 1: methylation
  C=C1/C=C/C(C)=C\c2csc(n2)C2(CC2)NC(=O)C[C@@](CC(=O)O)(SS)CC/C(C)=C/C1 => C=C1/C=C/C(C)=C\c2csc(n2)C2(CC2)NC(=O)C[C@@](CC(=O)O)(SSC)CC/C(C)=C/C1
  reaction SMARTS: [#6:1]\[#6:2]-1=[#6:3]/[#6:4]-[#6:5](=[#6:6])\[#6:7]=[#6:8]\[#6:9](\[#6:10])=[#6:11]/[c:12]2[c:13][s:14][c:15]([n:16]2)[C:17]2([#6:18]-[#6:19]2)[#7:20]-[#6:21](=[O:22])-[#6:23][C@:24]([#6:25]-[#6:26](-[#8:27])=[O:28])([#6:29]-[#6:30]1)[#16:31]-[#16:32]>>[#6:1]-[#16:2]-[#16:3][C@@:4]1([#6:5]-[#6:6](-[#8:7])=[O:8])[#6:9]-[#6:10]\[#6:11](-[#6:12])=[#6:13]\[#6:14]-[#6:15](=[#6:16])\[#6:17]=[#6:18]\[#6:19](\[#6:20])=[#6:21]/[c:22]2[c:23][s:24][c:25]([n:26]2)[C:27]2([#6:28]-[#6:29]2)[#7:30]-[#6:31](=[O:32])-[#6]1
  evidence: In vitro assay, Knock-out studies; doi:10.1038/s41467-021-25798-8

References: doi:10.1038/s41467-021-25798-8